A glycan

[Properties]
Mass: 650.5
Composition: (Kdo)2 (Lgro-manHep)1

Name of this glycan: (Kdo)2 (Lgro-manHep)1
KEGG glycan G11171

[Cross-references]
CCSD
:
4065
22623
29628
29629
GlyTouCan:
G96285ZF
JCGGDB:
JCGG-STR015417

[References]
Inagaki M et al. Different contributions of the outer and inner R-core residues of lipopolysaccharide to the recognition by spike H and G proteins of bacteriophage phiX174. FEMS Microbiol Lett 226:221-7 (2003) PMID:14553915
